CTR9 (SGD:S000005505)
GO-CAM causal activity model. Organism: Saccharomyces cerevisiae S288C.

Annotated activities:
- CTR9 has RNA polymerase II C-terminal domain phosphoserine binding [PMID 22796944]
- CTR9 has RNA polymerase II complex binding; input RPO21 [PMID 11884586]
- CTR9 has RNA polymerase II-specific DNA-binding transcription factor binding; input SPT5 [PMID 11927560]
- CTR9 acts in regulation of transcription initiation by RNA polymerase II [PMID 18194564]
- CTR9 acts in mRNA 3'-end processing [PMID 15149594]
- CTR9 acts in snoRNA transcription by RNA polymerase II [PMID 16246725]
- CTR9 acts in positive regulation of transcription elongation by RNA polymerase I [PMID 20299458]
- CTR9 acts in negative regulation of mitophagy [PMID 31525119]
- CTR9 acts in regulation of transcription-coupled nucleotide-excision repair [PMID 21737840]
- CTR9 acts in transcription elongation by RNA polymerase II [PMID 11927560]
- CTR9 acts in DNA-templated transcription termination (part of sno(s)RNA transcription) [PMID 23109428]
- CTR9 acts in transcription by RNA polymerase I [PMID 20299458]
- CTR9 acts in regulation of transcription by RNA polymerase II (part of G1/S transition of mitotic cell cycle) [PMID 10219085]
- CTR9 acts in sno(s)RNA 3'-end processing [PMID 16246725]
- CTR9 acts in transcription elongation by RNA polymerase I [PMID 19164765]
- CTR9 has transcription coregulator activity; input SPT5 [PMID 11927560]
- CTR9 has triplex DNA binding [PMID 11058104]
Other statements:
- CTR9 (located in euchromatin) [PMID 15531585]
- CTR9 (located in nucleus) [PMID 10219085]
- CTR9 (part of Cdc73/Paf1 complex) [PMID 11884586]